Regulon: HutC regulon
Organism: Photorhabdus luminescens subsp. laumondii TTO1
Source: RegPrecise 3
Regulator type: Transcription factor
Regulation mode: repressor
Size: 6 genes in 2 operons
Method: comparative genomics reconstruction; positions are relative to the first gene's start codon
Biological process: Histidine utilization
Effector: cis-Urocanic acid
Regulator family: GntR/Others
Regulator locus tag: plu3195
Regulog: HutC - Enterobacteriales

Regulated operons:
Operon hutU-hutH-hisT
  Sites: TCTATTGAATATACATGTAT at -69 (score 4.6); ATACATGTATATACAACTAT at -59 (score 6)
  hutU (plu3193): Urocanate hydratase (EC 4.2.1.49)
  hutH (plu3192): Histidine ammonia-lyase (EC 4.3.1.3)
  hisT (plu3191): Histidine transport protein (permease)
Operon hutI-hutG2-hutC
  Site: ATAAATGTATATACAATTAA at -104 (score 5.9)
  hutI (plu3197): Imidazolonepropionase (EC 3.5.2.7)
  hutG2 (plu3196): Formiminoglutamase (EC 3.5.3.8)
  hutC (plu3195): Histidine utilization repressor, GntR family
